diphthine-[translation elongation factor 2] (cpd41832) in ModelSEED biochemistry

Formed in:
- 3 S-Adenosyl-L-methionine + 2-[(3S)-amino-3-carboxypropyl]-L-histidyl-[translation elongation factor 2] <=> 3 S-Adenosyl-homocysteine + 3 H+ + diphthine-[translation elongation factor 2] (rxn50503)
- S-Adenosyl-L-methionine + 2-[(3S)-3-carboxy-3-(dimethylamino)propyl]-L-histidyl-[translation elongation factor 2] <=> S-Adenosyl-homocysteine + H+ + diphthine-[translation elongation factor 2] (rxn50506)
- H2O + diphthine methyl ester-[translation elongation factor 2] <=> H+ + Methanol + diphthine-[translation elongation factor 2] (rxn51580)
Consumed in:
- ATP + NH3 + diphthine-[translation elongation factor 2] <=> PPi + AMP + H+ + diphthamide-[translation elongation factor 2] (rxn49301)